5a,11a-Dehydrotetracycline
KEGG compound C03206
Also called: 12-Dehydrotetracycline

## Properties
  Formula: C22H22N2O8
  Exact mass: 442.1376
  Mol weight: 442.42

## Reactions
  Anhydrotetracycline + Oxygen + NADPH + H+ <=> 5a,11a-Dehydrotetracycline + NADP+ + H2O (R04060, EC 1.14.13.38)
  Tetracycline + Coenzyme F420 <=> 5a,11a-Dehydrotetracycline + Reduced coenzyme F420 (R05459, EC 1.3.98.4)
  5a,11a-Dehydrotetracycline + NADPH + H+ + Oxygen <=> 5a,11a-Dehydrooxytetracycline + NADP+ + H2O (R09198, EC 1.14.13.234)

## Pathways
  Tetracycline biosynthesis (map00253)
  Biosynthesis of type II polyketide products (map01057)
  Metabolic pathways (map01100)
  Biosynthesis of secondary metabolites (map01110)

## Modules
  Tetracycline/oxytetracycline biosynthesis, pretetramide => tetracycline/oxytetracycline (M00780)
  Chlortetracycline biosynthesis, pretetramide => chlortetracycline (M00823)

## Classification
  Lipids > PK  Polyketides > PK07 Linear tetracyclines

## Cross-references
  PubChem: 6082
  ChEBI: 15808
  J-GLOBAL: J2.741.332C
